UFL1 (Homo sapiens): relations recorded in Comparative Toxicogenomics Database
Pathway Commons computed the links between genes from records about chemicals. Many just mean that two genes share a chemical or a treatment in the cited papers.

UFL1 has its state changed by AQP7 [PMID 11972053, 32406909]; AQP9 [PMID 11972053, 19341753, 32406909]; AS3MT [PMID 28537708, 32406909]; CTSL [PMID 23968587, 32406909]; GSTO1 [PMID 16930657, 32406909]; PNP [PMID 12928150, 19248796, 32406909]; SLCO1B1 [PMID 16479312, 32406909].
UFL1 is affected by (-)-epigallocatechin 3-gallate [PMID 22079256]; 4,4'-sulfonyldiphenol [PMID 31601247]; Bisphenol B [PMID 34186270]; Delta(9)-tetrahydrocannabinol [PMID 16597638, 30283037]; FR900359 [PMID 37730182]; Lactic Acid [PMID 30851411]; N(alpha)-methyl-L-tryptophan [PMID 31054353]; Resveratrol [PMID 23557933]; aflatoxin B1 [PMID 27153756]; arsenite(3-) [PMID 32406909]; butanal [PMID 26079696]; cadmium dichloride [PMID 26472689]; calcitriol [PMID 16002434]; cyclosporin A [PMID 20106945, 27989131]; dicrotophos [PMID 28302478]; ivermectin [PMID 32959892]; perfluorooctane-1-sulfonic acid [PMID 27153767]; potassium chromate [PMID 22079256]; ribonucleotide; sodium arsenite [PMID 21925251]; testosterone enanthate [PMID 17440010]; thapsigargin [PMID 22378314]; tunicamycin [PMID 22378314]; urethane [PMID 28818685]; valproic acid [PMID 23179753, 25979313, 27188386].
UFL1 is in a complex with G3BP1.